Lipid IV(A) biosynthesis in Paraburkholderia phymatum (strain DSM 17167 / CIP 108236 / LMG 21445 / STM815) (Burkholderia phymatum)

Class: Glycolipid biosynthesis

Sub-pathway: lipid IV(A) from (3R)-3-hydroxytetradecanoyl-[acyl-carrier-protein] and UDP-N-acetyl-alpha-D-glucosamine
Step 1 of 6: Acyl-[acyl-carrier-protein]--UDP-N-acetylglucosamine O-acyltransferase, gene lpxA (Bphy_1326), UniProt B2JIB4, EC 2.3.1.129
  a (3R)-hydroxyacyl-[ACP] + UDP-N-acetyl-alpha-D-glucosamine = a UDP-3-O-[(3R)-3-hydroxyacyl]-N-acetyl-alpha-D-glucosamine + holo-[ACP] [RHEA:67812]
  Location: Cytoplasm
  Function: Involved in the biosynthesis of lipid A, a phosphorylated glycolipid that anchors the lipopolysaccharide to the outer membrane of the cell.
  Evidence for the pathway: by sequence model
Step 2 of 6: UDP-3-O-acyl-N-acetylglucosamine deacetylase, gene lpxC (Bphy_2666), UniProt B2JHF3, EC 3.5.1.108
  a UDP-3-O-[(3R)-3-hydroxyacyl]-N-acetyl-alpha-D-glucosamine + H2O = a UDP-3-O-[(3R)-3-hydroxyacyl]-alpha-D-glucosamine + acetate [RHEA:67816]
  Cofactors: Zn(2+)
  Evidence for the pathway: by sequence model
